Reaction: H+ + NADPH + 4-Phenylphenylglyoxal <-> NADP+ + 4-Phenylbenzoyl methanol (SABIO-RK)

Homo sapiens: aldehyde reductase (EC 1.1.1.21).
  - H+ + 4-Phenylphenylglyoxal + NADPH => 4-Phenylbenzoyl methanol + NADP+; rate law Sequential ordered Bi Bi; recombinant; pH 7, 25 °C; kcat 1.367 s^-1, Km(4-Phenylphenylglyoxal) 1e-06 M, kcat/Km(4-Phenylphenylglyoxal) 1.367e+06 M^-1 s^-1, concentration(NADPH) 0.0001 M